SPATA6 (Homo sapiens): relations recorded in Comparative Toxicogenomics Database
Pathway Commons computed the links between genes from records about chemicals. Many just mean that two genes share a chemical or a treatment in the cited papers.

SPATA6 has its expression controlled by NOG [PMID 27188386].
SPATA6 is affected by Arsenic Trioxide [PMID 26705709]; FR900359 [PMID 37730182]; N(alpha)-methyl-L-tryptophan [PMID 31054353]; acrylamide [PMID 32763439]; aflatoxin B1 [PMID 27153756]; aristolochic acid A [PMID 33212167]; arsenite(3-) [PMID 23974009]; benzo[a]pyrene [PMID 27901495]; crocidolite asbestos [PMID 25351596, 29279043]; dorsomorphin [PMID 27188386]; methylmercury chloride [PMID 28001369]; nickel atom [PMID 24768652, 25583101]; sodium arsenite [PMID 34032870]; sunitinib [PMID 31533062]; trichostatin A [PMID 24935251]; valproic acid [PMID 23179753, 26272509, 27188386].